MNXR170955: reaction in the MetaNetX namespace

Reaction: holo-[compactin nonaketide synthase] + 9 malonyl-CoA + 11 NADPH = dihydro-ML-236C-[compactin nonaketide synthase] + 9 CO2 + 11 NADP(+) + 9 CoA + 6 H2O
Not balanced or not checked.
Compounds:
- holo-[compactin nonaketide synthase] (MNXM1091002; rheaG:14940)
- malonyl-CoA (MNXM1106093; chebi:57384), C24H33N7O19P3S, charge -5, SMILES CC(C)(COP(=O)([O-])OP(=O)([O-])OC[C@H]1O[C@@H](N2C=NC3=C2N=CN=C3N)[C@H](O)[C@@H]1OP(=O)([O-])[O-])[C@@H](O)C(=O)NCCC(=O)NCCSC(=O)CC(=O)[O-]
- NADPH (MNXM738702; chebi:57783), C21H26N7O17P3, charge -4, SMILES NC(=O)C1=CN([C@@H]2O[C@H](COP(=O)([O-])OP(=O)([O-])OC[C@H]3O[C@@H](N4C=NC5=C4N=CN=C5N)[C@H](OP(=O)([O-])[O-])[C@@H]3O)[C@@H](O)[C@H]2O)C=CC1
- dihydro-ML-236C-[compactin nonaketide synthase] (MNXM1091003; rheaG:14941)
- CO2 (MNXM13; chebi:16526), CO2, charge 0, SMILES O=C=O
- NADP(+) (MNXM5; chebi:58349), C21H25N7O17P3, charge -3, SMILES NC(=O)C1=CC=C[N+]([C@@H]2O[C@H](COP(=O)([O-])OP(=O)([O-])OC[C@H]3O[C@@H](N4C=NC5=C4N=CN=C5N)[C@H](OP(=O)([O-])[O-])[C@@H]3O)[C@@H](O)[C@H]2O)=C1
- CoA (MNXM727276; chebi:57287), C21H32N7O16P3S, charge -4, SMILES CC(C)(COP(=O)([O-])OP(=O)([O-])OC[C@H]1O[C@@H](N2C=NC3=C2N=CN=C3N)[C@H](O)[C@@H]1OP(=O)([O-])[O-])[C@@H](O)C(=O)NCCC(=O)NCCS
- H2O (WATER; mnx:WATER), H2O, charge 0, SMILES [H]O[H]

The same reaction in each source database:
- Rhea 57612: holo-[compactin nonaketide synthase] + 9 malonyl-CoA + 11 NADPH + 20 H(+) = dihydro-ML-236C-[compactin nonaketide synthase] + 9 CO2 + 11 NADP(+) + 9 CoA + 6 H2O
